MNXR205436: reaction in the MetaNetX namespace

Reaction: (S)-carnitine [side 1] + gamma-Linolenyl carnitine [side 2] = (S)-carnitine [side 2] + gamma-Linolenyl carnitine [side 1]
Mass and charge balanced. Transport between compartments.
Compounds:
- (S)-carnitine (MNXM1105736; chebi:11060), C7H15NO3, charge 0, SMILES C[N+](C)(C)C[C@@H](O)CC(=O)[O-]
- gamma-Linolenyl carnitine (MNXM1372333; chebi:165634), C25H43NO4, charge 0, SMILES CCCCC/C=C\C/C=C\C/C=C\CCCCC(=O)O[C@@H](CCC(=O)[O-])[N+](C)(C)C

The same reaction in each source database:
- VMH HMR_2748: L-Carnitine [cytosol] + gamma-linolenyl carnitine [mitochondrion] => L-Carnitine [mitochondrion] + gamma-linolenyl carnitine [cytosol]
- VMH HMR_2884: L-Carnitine [cytosol] + gamma-linolenyl carnitine [endoplasmic reticulum] => L-Carnitine [endoplasmic reticulum] + gamma-linolenyl carnitine [cytosol]
